Causal activity model. Organism: Mus musculus.

1. activity of Meg3 [PMID 26005002]
   occurs in: blastocyst [PMID 26005002]
   part of: chromatin organization [PMID 26005002]
2. activity of Rian [PMID 26005002]
   occurs in: blastocyst [PMID 26005002]
   part of: chromatin organization [PMID 26005002]
3. activity of Mirg [PMID 26005002]
   occurs in: blastocyst [PMID 26005002]
   part of: chromatin organization [PMID 26005002]
4. activity of Meg3 [PMID 26005002]
   occurs in: inner cell mass [PMID 26005002]
5. activity of Mirg [PMID 26005002]
   occurs in: inner cell mass [PMID 26005002]
6. activity of Rian [PMID 26005002]
   occurs in: inner cell mass [PMID 26005002]
7. activity of Pou5f1 [PMID 26005002]
   part of: gene expression (occurs in blastocyst; input Meg3) [PMID 26005002]
8. activity of Sox2 [PMID 26005002]
   part of: gene expression (occurs in blastocyst; input Meg3) [PMID 26005002]
9. activity of Nanog [PMID 26005002]
   part of: gene expression (occurs in blastocyst; input Meg3) [PMID 26005002]

Gene products: Meg3, Mirg, Nanog, Pou5f1, Rian, Sox2

Model: PMID:26005002 mouse